A drug

Properties
- Formula: C15H21N3O. 2H3PO4
- Exact mass: 455.1223
- Mol weight: 455.34

Efficacy
- Antimalarial

Diseases
- Vivax malaria

Interactions
- Genomic biomarker: G6PD
- Drug interaction

This drug is Primaquine phosphate (JAN/USP).
KEGG drug D02126

Classification
- Anatomical Therapeutic Chemical (ATC) classification > P ANTIPARASITIC PRODUCTS, INSECTICIDES AND REPELLENTS > P01 ANTIPROTOZOALS > P01B ANTIMALARIALS > P01BA Aminoquinolines > P01BA03 Primaquine
- USP drug classification > Antiparasitics > Antiprotozoals > Primaquine
- Therapeutic category of drugs in Japan > 6  Agents against pathologic organisms and parasites > 64  Parasitics (systemic) > 641  Antiprotozoans > 6419  Others
- Antimicrobials > Antiparasitics > Antmalarials > Aminoquinoline
- New drug approvals in Japan [br08318.html] > Drugs with new active ingredients
- Pharmacogenomic biomarkers [br08341.html] > Polymorphisms and mutations affecting drug response

Comment
- Aminoquinoline derivative
- Therapeutic category: 6419
- ATC code: P01BA03
- Chemical structure group: DG01016
- Product (DG01016): D02126<JP/US>

Cross-references
- CAS: 63-45-6
- PubChem: 7849187
- LigandBox: D02126
- NIKKAJI: J237.754C
